Golgi Associated Vesicle Biogenesis

Organism: Homo sapiens
Source: Reactome R-HSA-432722

Parent pathway: trans-Golgi Network Vesicle Budding

Proteins that have been synthesized, processed and sorted eventually reach the final steps of the secretory pathway. This pathway is responsible not only for proteins that are secreted from the cell but also enzymes and other resident proteins in the lumen of the ER, Golgi, and lysosomes as well as integral proteins transported in the vesicle membranes.

Steps, following the curated links (steps without a link are placed after those that make their inputs):

Step 1: Vamp And trans-Golgi Network AP-1 Binding Coupled With Cargo Capture
Once AP-1 is recruited to the trans-Golgi Network membrane the complex of functional vesicle building proteins is joined by the cargo that will be within that vesicle. As with other types of vesicles the cargo itself is part of the vesicle development. Here the cargo is destined for the Golgi-associated vesicle membrane. It is at this stage that a specific Synaptobrevin (Vamp) molecule also joins the complex. It should be noted that only certain Vamp molecules will be found with specific cargo molecules on the newly forming vesicles. However here we represent this reaction in bulk, without specific Vamp and cargo molecule pairings.
Reaction: ARRB1 [cytosol] + Vamp [Golgi membrane] + Golgi-associated Vesicle Destined Cargo [Golgi lumen] + AP-1 Complex [cytosol] + Golgi-associated Vesicle Destined Cargo [Golgi membrane] + Arf1-GTP [Golgi membrane] → Cargo:AP-1:Arf1-GTP:beta-Arrestin-1:Vamp Complex [Golgi membrane]
Where:
  Vamp = any of VAMP2, VAMP7, VAMP8
  Golgi-associated Vesicle Destined Cargo = any of TPD52, TPD52L1, TBC1D8B
  AP-1 Complex = complex of AP-1 mu, AP1G1, AP1B1, AP-1 sigma
  AP-1 mu = any of AP1M1, AP1M2
  AP-1 sigma = any of AP1S1, AP1S2, AP1S3
  Arf1-GTP = complex of GTP, Arf1
  Cargo:AP-1:Arf1-GTP:beta-Arrestin-1:Vamp Complex = complex of ARRB1, Vamp, Golgi-associated Vesicle Destined Cargo, AP-1 Complex, Golgi-associated Vesicle Destined Cargo, Arf1-GTP
References, PMID: 17116749, 11694590, 11994746
Follows, from another pathway: trans-Golgi Network Coat Activation (in trans-Golgi Network Vesicle Budding)
Next: step 2

Step 2: trans-Golgi Network Coat Assembly
Once the basic components of the docking complex are assembled with one end of AP-1 bound to cargo molecules, the other end binds to clathrin. Clathrin triskelions polymerize into hexagons and pentagons, forming a cage, which leads to membrane deformation. This polymerization step drives the sculpting of the vesicle. The number of clathrin triskelions required to sculpt a vesicle appears to be variable, but has been estimated to require 36 - 60 triskelions assocaited with 30 - 66 AP-1 complexes. Here a ~380 angstroms vesicle is represented with 48 clathrin triskelions and 52 AP-1 complexes.
Reaction: 48 Clathrin Triskelion [cytosol] + DNM2 [cytosol] + 52 Cargo:AP-1:Arf1-GTP:beta-Arrestin-1:Vamp Complex [Golgi membrane] + SH3GL2 [cytosol] → 52 Arf1-GDP [cytosol] + 52 Pi [cytosol] + Cargo:AP-1:Beta-arrestin:Vamp:Clathrin Triskelion:Dynamin:Endophilin Complex [Golgi membrane]
Where:
  Clathrin Triskelion = complex of 3 CLTC-1, 3 CLTA-1
  Arf1-GDP = complex of Arf1, GDP
  Cargo:AP-1:Beta-arrestin:Vamp:Clathrin Triskelion:Dynamin:Endophilin Complex = complex of 48 Clathrin Triskelion, SH3GL2, DNM2, 52 Cargo:AP-1:beta-Arrestin-1:Vamp Complex
  Cargo:AP-1:beta-Arrestin-1:Vamp Complex = complex of ARRB1, Vamp, Golgi-associated Vesicle Destined Cargo, AP-1 Complex, Golgi-associated Vesicle Destined Cargo
References, PMID: 17095010, 11994746, 10394364
Next: step 3

Step 3: trans-Golgi Network Vesicle Scission
Dynamin is recruited to the growing vesicle and, under conditions that interfere with its GTPase activity, dynamin forms a collar or ring around the neck of the budding vesicle. It is unclear whether dynamin acts as a mechanochemical transducer to generate fission or as a recruiter to attach other proteins that are directly responsible for the fission step. Lipid-modifying enzymes such as endophilin are also involved in vesicle formation. Endophilin is an acyltransferase that interacts with dynamin and that generates lysophosphatidic acid. The current view is that this reaction produces a negative curvature at the neck of the vesicle.
Reaction: GTP [cytosol] + Cargo:AP-1:Beta-arrestin:Vamp:Clathrin Triskelion:Dynamin:Endophilin Complex [Golgi membrane] → DNM2 [cytosol] + Cargo:AP-1:Beta-arrestin:Clathrin Triskelion:Vamp Complex [cytoplasmic vesicle membrane] + GDP [cytosol] + Pi [cytosol] + SH3GL2 [cytosol]
Catalysed by: Cargo:AP-1:Beta-arrestin:Vamp:Clathrin Triskelion:Dynamin:Endophilin Complex [Golgi membrane], GTPase activity (active unit: DNM2) (EC 3.6.5.-)
Where:
  Cargo:AP-1:Beta-arrestin:Clathrin Triskelion:Vamp Complex = complex of 52 ARRB1, 48 Clathrin Triskelion, 52 Golgi-associated Vesicle Cargo, 52 Golgi-associated Vesicle Cargo, 52 AP-1 Complex, 52 Vamp
  Golgi-associated Vesicle Cargo = any of TBC1D8B, TPD52, TPD52L1
References, PMID: 8670264, 11994746, 11604418
Next: step 4

Step 4: trans-Golgi Network Derived Vesicle Uncoating
The heat shock protein Hsc70 and auxilin, a J-domain containing protein, are responsible for clathrin disassembly through an ATP-dependent reaction. This uncoating step may be a point in the pathway subject to regulation. This final step releases the vesicle from the clathrin cage. The vesicle still contatins a specific Vamp molecule, part of the targeting and fusion mechanism that delivers the vesicle to its ultimate destination. This vesicle also contains its cargo, membrane proteins embeded in the Golgi-associated vesicle membrane.
Reaction: Cargo:AP-1:Beta-arrestin:Clathrin Triskelion:Vamp Complex [cytoplasmic vesicle membrane] + HSC70:Auxillin Complex [cytosol] + ATP [cytosol] → 52 ARRB1 [cytosol] + 48 Clathrin Triskelion [cytosol] + ADP [cytosol] + 52 Golgi-associated Vesicle Cargo [cytoplasmic vesicle lumen] + 52 Golgi-associated Vesicle Cargo [cytoplasmic vesicle membrane] + Pi [cytosol] + 52 AP-1 Complex [cytosol] + HSC70:Auxillin Complex [cytosol] + 52 Vamp [cytoplasmic vesicle membrane]
Where:
  HSC70:Auxillin Complex = complex of DNAJC6, HSPA8(2-646)
References, PMID: 8524399, 8374173, 16155256, 17116749, 11994746
Next: step 5, step 6
Leads on, in another pathway, to: Vamp8 associated secretory vesicle to plasma membrane transport (in trans-Golgi Network Vesicle Budding); Vamp2 associated secretory vesicle to plasma membrane transport (in trans-Golgi Network Vesicle Budding)

Step 5: Formation Of Bloc-1 Complex
The ubiquitously expressed protein complexes, named biogenesis of lysosome-related organelles complex or BLOC are required for normal biogenesis of specialized organelles of the endosomal-lysosomal system, such as melanosomes and platelet dense granules.
Reaction: BLOC1S3 [cytosol] + BLOC1S6 [cytosol] + BLOC1S1 [lysosomal membrane] + NAPA [cytosol] + DTNBP1 [cytosol] + BLOC1S4 [cytosol] + TXNDC5 [lysosomal lumen] → BLOC-1 Complex [lysosomal membrane]
Where:
  BLOC-1 Complex = complex of BLOC1S3, BLOC1S6, BLOC1S1, NAPA, DTNBP1, BLOC1S4, TXNDC5
References, PMID: 17116749, 15102850

Step 6: Recruitment Of Cytoplasmic Proteins To Vesicles
Cytosolic proteins are also recruited to the cytoplasmic face of newly formed vesicles.
Reaction: p-CLINT1 [cytosol] + Ferritin Complex [cytosol] + SH3D19 [cytosol] + Vamp [cytoplasmic vesicle membrane] + PUM1 [cytosol] → Golgi-associated vesicle interacting proteins [cytosol] + Vamp [cytoplasmic vesicle membrane]
Where:
  p-CLINT1: with O-phospho-L-threonine at 294
  Ferritin Complex = complex of 24 FTH1:FTL
  FTH1:FTL = any of FTH1, FTL
  Golgi-associated vesicle interacting proteins = complex of p-CLINT1, Ferritin Complex, SH3D19, PUM1
References, PMID: 17116749

Step 7: ACBD3 binds GOLGB1
Golgi resident protein GCP60 (ACBD3) is a Golgi membrane-associated protein thought to be involved in the maintenance of the Golgi structure by interacting with Golgin subfamily B member 1 (GOLGB1, giantin), which may mediate protein transport between the endoplasmic reticulum and the Golgi (Sohda et al. 2001).
Reaction: ACBD3 + GOLGB1 homodimer → ACBD3:GOLGB1 dimer
Location: Golgi membrane
Where:
  GOLGB1 homodimer = complex of 2 GOLGB1
  ACBD3:GOLGB1 dimer = complex of ACBD3, GOLGB1 homodimer
References, PMID: 11590181

Genes (56): ACBD3, AP1B1, AP1G1, AP1M1, AP1M2, AP1S1, AP1S2, AP1S3, AP3B1, AP3S1, AP4B1, AP4E1, ARF1, ARRB1, BLOC1S1, BLOC1S3, BLOC1S4, BLOC1S6, CLINT1, CLTA, CLTC, CPD, DNAJC6, DNM2, DTNBP1, FTH1, FTL, GAK, GOLGB1, HIP1R, HSPA8, IGF2R, NAPA, NECAP1, OCRL, PICALM, PIK3C2A, PUM1, RAB5C, SH3D19, SH3GL2, SNAPIN, SNX2, SNX5, SNX9, SORT1, TBC1D8B, TFRC, TGOLN2, TPD52, TPD52L1, TXNDC5, VAMP2, VAMP7, VAMP8, YIPF6